microRNA: hsa-miR-6504-3p
Species: Homo sapiens
Database: miRTarBase
Content: experimentally tested microRNA to target interactions; genes are those of the organism named

Weak evidence from HITS-CLIP, PMID 19536157 (5):
APP, LETM2, LIN9, CDIPT, DDX47

Weak evidence from HITS-CLIP, PMID 21572407 (1):
PCNX2

Weak evidence from HITS-CLIP, PMID 23313552 (84):
- ABCG8 (ATP binding cassette subfamily G member 8)
- ABHD18 (abhydrolase domain containing 18)
- ACOT9 (acyl-CoA thioesterase 9)
- ADO (2-aminoethanethiol dioxygenase)
- ANKS4B (ankyrin repeat and sterile alpha motif domain containing 4B)
- APEX2 (apurinic/apyrimidinic endodeoxyribonuclease 2)
- ARGFX (arginine-fifty homeobox)
- ASB16 (ankyrin repeat and SOCS box containing 16)
- CACNG8 (calcium voltage-gated channel auxiliary subunit gamma 8)
- CAPZA2 (capping actin protein of muscle Z-line subunit alpha 2)
- CCDC198 (coiled-coil domain containing 198)
- CCS (copper chaperone for superoxide dismutase)
- CEP104 (centrosomal protein 104)
- CLPX (caseinolytic mitochondrial matrix peptidase chaperone subunit X)
- CXorf38 (chromosome X open reading frame 38)
- DDI2 (DDI proteasomal shuttling factor 2)
- DNAJB4 (DnaJ heat shock protein family (Hsp40) member B4)
- ERVV-1 (endogenous retrovirus group V member 1, envelope)
- ESR2 (estrogen receptor 2)
- FAAP24 (FA core complex associated protein 24)
- FANCA (FA complementation group A)
- FKBP14 (FKBP prolyl isomerase 14)
- FOXRED2 (FAD dependent oxidoreductase domain containing 2)
- GABPB1 (GA binding protein transcription factor subunit beta 1)
- GK5 (glycerol kinase 5)
- GNG12 (G protein subunit gamma 12)
- GTF2H3 (general transcription factor IIH subunit 3)
- GTF2IRD2 (GTF2I repeat domain containing 2)
- GTF2IRD2B (GTF2I repeat domain containing 2B)
- HS3ST1 (heparan sulfate-glucosamine 3-sulfotransferase 1)
- IFIT3 (interferon induced protein with tetratricopeptide repeats 3)
- KCND3 (potassium voltage-gated channel subfamily D member 3)
- KIAA1549 (KIAA1549)
- LDHD (lactate dehydrogenase D)
- LIMD1 (LIM domain containing 1)
- LINC00598 (long independently transcribed non-coding RNA 598)
- LRIF1 (ligand dependent nuclear receptor interacting factor 1)
- LRRD1 (leucine rich repeats and death domain containing 1)
- MBD1 (methyl-CpG binding domain protein 1)
- MICA (MHC class I polypeptide-related sequence A)
- MOGAT1 (monoacylglycerol O-acyltransferase 1)
- MRI1 (methylthioribose-1-phosphate isomerase 1)
- MTRFR (mitochondrial translation release factor in rescue)
- MYLK3 (myosin light chain kinase 3)
- MYO1F (myosin IF)
- NAA40 (N-alpha-acetyltransferase 40, NatD catalytic subunit)
- NOL9 (nucleolar protein 9)
- NSUN4 (NOP2/Sun RNA methyltransferase 4)
- OCIAD1 (OCIA domain containing 1)
- ORAI2 (ORAI calcium release-activated calcium modulator 2)
- PARD3 (par-3 family cell polarity regulator)
- PCP4L1 (Purkinje cell protein 4 like 1)
- PGM2L1 (phosphoglucomutase 2 like 1)
- PLAA (phospholipase A2 activating protein)
- PNPLA3 (patatin like domain 3, 1-acylglycerol-3-phosphate O-acyltransferase)
- POLM (DNA polymerase mu)
- PRXL2A (peroxiredoxin like 2A)
- PTGIS (prostaglandin I2 synthase)
- PTPN4 (protein tyrosine phosphatase non-receptor type 4)
- RABGAP1L (RAB GTPase activating protein 1 like)
- RBM41 (RNA binding motif protein 41)
- RNF34 (ring finger protein 34)
- RRP7A (ribosomal RNA processing 7 homolog A)
- RTN2 (reticulon 2)
- SELENOI (selenoprotein I)
- SH3BP5 (SH3 domain binding protein 5)
- SLC2A11 (solute carrier family 2 member 11)
- SLC6A4 (solute carrier family 6 member 4)
- SLC7A11 (solute carrier family 7 member 11)
- SPRING1 (SREBF pathway regulator in golgi 1)
- SPTY2D1 (SPT2 chromatin protein domain containing 1)
- TENT4B (terminal nucleotidyltransferase 4B)
- TM9SF3 (transmembrane 9 superfamily member 3)
- TNFSF14 (TNF superfamily member 14)
- TRAF3IP2 (TRAF3 interacting protein 2)
- TRIM58 (tripartite motif containing 58)
- UACA (uveal autoantigen with coiled-coil domains and ankyrin repeats)
- WFDC6 (WAP four-disulfide core domain 6)
- ZMAT3 (zinc finger matrin-type 3)
- ZNF347 (zinc finger protein 347)
- ZNF426 (zinc finger protein 426)
- ZNF446 (zinc finger protein 446)
- ZNF665 (zinc finger protein 665)
- ZNF878 (zinc finger protein 878)

Weak evidence from HITS-CLIP, PMID 23706177 (12):
ZNF431 ZNF785 RMND1 MUC20 ABI2 RAB11FIP1 WDR73 ZNF852 N4BP2L2 LETMD1 FAM227A RAB42

Weak evidence from HITS-CLIP, PMID 23824327 (38):
- GRM6 (glutamate metabotropic receptor 6)
- GATAD1 (GATA zinc finger domain containing 1)
- CYP27C1 (cytochrome P450 family 27 subfamily C member 1)
- FBXO47 (F-box protein 47)
- METTL21A (methyltransferase 21A, HSPA lysine)
- PRKX (protein kinase cAMP-dependent X-linked catalytic subunit)
- BHMT2 (betaine--homocysteine S-methyltransferase 2)
- H2BC8 (H2B clustered histone 8)
- WDR53 (WD repeat domain 53)
- PRPF38A (pre-mRNA processing factor 38A)
- SLC25A37 (solute carrier family 25 member 37)
- GOLGA2 (golgin A2)
- ICA1L (islet cell autoantigen 1 like)
- NME6 (NME/NM23 nucleoside diphosphate kinase 6)
- PLEKHA2 (pleckstrin homology domain containing A2)
- SLC1A5 (solute carrier family 1 member 5)
- LNPK (lunapark, ER junction formation factor)
- ZDHHC15 (zDHHC palmitoyltransferase 15)
- ZNF48 (zinc finger protein 48)
- CSNK1E (casein kinase 1 epsilon)
- PCLAF (PCNA clamp associated factor)
- POC1A (POC1 centriolar protein A)
- SPIB (Spi-B transcription factor)
- PABPC1L2A (poly(A) binding protein cytoplasmic 1 like 2A)
- POLR3F (RNA polymerase III subunit F)
- RPL7L1 (ribosomal protein L7 like 1)
- TIPE1 (TNF alpha induced protein 8 like 1)
- TPST2 (tyrosylprotein sulfotransferase 2)
- KLF13 (KLF transcription factor 13)
- CBX5 (chromobox 5)
- NFATC2 (nuclear factor of activated T cells 2)
- BRS3 (bombesin receptor subtype 3)
- PKHD1 (PKHD1 ciliary IPT domain containing fibrocystin/polyductin)
- KLHL14 (kelch like family member 14)
- TRIM27 (tripartite motif containing 27)
- NSMCE2 (NSE2 SUMO ligase component of SMC5/6 complex)
- TLCD2 (TLC domain containing 2)
- YIPF4 (Yip1 domain family member 4)

Weak evidence from HITS-CLIP, PMID 24906430 (1):
- TMOD3 (tropomodulin 3)

Weak evidence from HITS-CLIP, PMID 27418678 (11):
- C17orf75 (chromosome 17 open reading frame 75)
- CYB5R4 (cytochrome b5 reductase 4)
- DCPH1 (damage control phosphatase 1)
- GADL1 (GAD like acidic amino acid decarboxylase 1)
- LDB1 (LIM domain binding 1)
- MPPE1 (metallophosphoesterase 1)
- MRPS10 (mitochondrial ribosomal protein S10)
- PDK1 (pyruvate dehydrogenase kinase 1)
- SP2 (Sp2 transcription factor)
- TSPAN31 (tetraspanin 31)
- ZNF257 (zinc finger protein 257)

Weak evidence from PAR-CLIP, HITS-CLIP, PMID 21572407 (2):
SLC12A2, LRRC31

Weak evidence from PAR-CLIP, PMID 20371350 (19):
- LBR (lamin B receptor)
- BACH1 (BTB domain and CNC homolog 1)
- PHAX (phosphorylated adaptor for RNA export)
- SETD5 (SET domain containing 5)
- RPS15A (ribosomal protein S15a)
- SKIC3 (SKI3 subunit of superkiller complex)
- AOC3 (amine oxidase copper containing 3)
- POU2F1 (POU class 2 homeobox 1)
- PNRC2 (proline rich nuclear receptor coactivator 2)
- YRDC (yrdC N6-threonylcarbamoyltransferase domain containing)
- FMN1 (formin 1)
- NAP1L1 (nucleosome assembly protein 1 like 1)
- OIP5 (Opa interacting protein 5)
- SIX4 (SIX homeobox 4)
- ZNF350 (zinc finger protein 350)
- HIC2 (HIC ZBTB transcriptional repressor 2)
- RO60 (Ro60, Y RNA binding protein)
- PNISR (PNN interacting serine and arginine rich protein)
- EXOC8 (exocyst complex component 8)

Weak evidence from PAR-CLIP, PMID 21572407 (27):
MASTL, UBXN2A, UBE2B, INO80D, SESN3, JCAD, LMNB2, RPS6KA5, UGCG, GLRX5, F2RL3, PFDN2, SFXN5, RAB33B, DIDO1, TMCC1, NEDD4L, ZNF865, KRABD4, SLC17A5, ZIC5, DDX3X, GPR180, EIF4G2, ZFP36L2,
YY1, NT5C3A

Weak evidence from PAR-CLIP, PMID 22012620 (20):
PRKAR1A, MYCN, ZNF135, DYRK2, ZNF134, FHDC1, NLGN4X, SURF6, TM7SF3, ETNK1, CENPA, ID4, TMC7, DSN1, ALAD, CCDC174, WDR97, GALNT3, PIGV, TXK

Weak evidence from PAR-CLIP, PMID 22100165 (1):
- ANKRD17 (ankyrin repeat domain 17)

Weak evidence from PAR-CLIP, PMID 23446348 (95):
ABCB11, ABHD15, AHI1, AKAP8, ANKRD62, ATM, BCAS4, C15orf40, C1orf50, C3, CACYBP, CCL5, CCNE2, CEP76, CEP78, CEP89, CHST6, CLK4, COG7, COMTD1, CREB1, CRISPLD2, CYP20A1, DARS2, DIP2A,
DNAAF10, DNAJA1, DSTYK, EFCAB11, EIF4E, FAM89A, FGF2, FIG4, FOS, GALNT6, HSPA4L, HSPE1-MOB4, HYCC2, ICMT, IL6R, IMPA1, INKA2, INTU, IPO9, IVD, KCNK6, KCNMB1, KCTD21, KDELR1, KPNA1,
LRRC27, LSM3, MEAK7, MINDY1, MINDY2, MOB4, MRNIP, MRPL52, MS4A4A, MTPAP, NEK8, NINJ1, NKAP, NKD1, NPFFR1, NT5C2, PLPBP, PRPF4, QRFPR, RAB11FIP4, RAB3IP, RBM4B, RESF1, RPL23, RSBN1L,
SACK1D, SAV1, SEPTIN14, SFTPB, SIGLEC11, SLC16A10, SLC16A13, SLC35F6, SMIM14, STAR, TAOK1, THOC5, TLK2, TMCO1, TUBA1B, ZFP14, ZNF354B, ZNF44, ZNF563, ZNF730

Weak evidence from PAR-CLIP, PMID 23592263 (19):
TNFAIP1, RIMOC1, SREBF2, PPP2R5E, ZC3H11A, BUB3, ADORA2B, RAC1, STYX, SLC16A1, USP53, DCAF15, USP6NL, CD81, SYNJ2BP, BZW1, VCL, GRSF1, PPP1CC

Weak evidence from PAR-CLIP, PMID 23708386 (2):
- FXR1 (FMR1 autosomal homolog 1)
- CEP162 (centrosomal protein 162)

Weak evidence from PAR-CLIP, PMID 24398324 (1):
- COL23A1 (collagen type XXIII alpha 1 chain)

Weak evidence from PAR-CLIP, PMID 26701625 (5):
- ATG12 (autophagy related 12)
- BCL9L (BCL9 like)
- EREG (epiregulin)
- ERO1A (endoplasmic reticulum oxidoreductase 1 alpha)
- VKORC1L1 (vitamin K epoxide reductase complex subunit 1L1)

Weak evidence from PAR-CLIP, PMID 27292025 (24):
- AGO4 (argonaute RISC component 4)
- ALDH6A1 (aldehyde dehydrogenase 6 family member A1)
- ARHGEF39 (Rho guanine nucleotide exchange factor 39)
- ARL6IP1 (ARL6 interacting reticulophagy regulator 1)
- C11orf98 (chromosome 11 open reading frame 98)
- DPP9 (dipeptidyl peptidase 9)
- DSC1 (desmocollin 1)
- DUSP18 (dual specificity phosphatase 18)
- ECHDC3 (enoyl-CoA hydratase domain containing 3)
- GMEB1 (glucocorticoid modulatory element binding protein 1)
- HNRNPC (heterogeneous nuclear ribonucleoprotein C)
- IMP4 (IMP U3 small nucleolar ribonucleoprotein 4)
- KIF3A (kinesin family member 3A)
- KPNA6 (karyopherin subunit alpha 6)
- METTL2B (methyltransferase 2B, tRNA N3-cytidine)
- MIEF2 (mitochondrial elongation factor 2)
- RHNO1 (RAD9-HUS1-RAD1 interacting nuclear orphan 1)
- SLC12A6 (solute carrier family 12 member 6)
- STRIP2 (striatin interacting protein 2)
- TBXA2R (thromboxane A2 receptor)
- TPMT (thiopurine S-methyltransferase)
- TXNL4A (thioredoxin like 4A)
- ZKSCAN7 (zinc finger with KRAB and SCAN domains 7)
- ZNF70 (zinc finger protein 70)
